L-alanine degradation VI (reductive Stickland reaction) (MetaCyc pathway; reactions matched in BKMS-react)

- L-lactate dehydrogenase (EC 1.1.1.27) [Homo sapiens LDHAL6A, LDHAL6B, LDHA, LDHB, LDHC; Mus musculus Ldha, Ldhb, Ldhc; Bacillus subtilis subsp. subtilis str. 168 ldh]; D-lactate dehydrogenase (EC 1.1.1.28) [Escherichia coli K-12 ldhA]; D-2-hydroxyacid dehydrogenase (NAD+) (EC 1.1.1.345): (R)-lactate + NAD+ = pyruvate + NADH + H+
   note: natural substrates
   ids: KEGG R00704; MetaCyc DLACTDEHYDROGNAD-RXN; SABIO-RK 155; BRENDA BR29291
- aspartate transaminase (EC 2.6.1.1) [Homo sapiens GOT1L1, GOT1, GOT2; Mus musculus Got1l1, Got1, Got2; Saccharomyces cerevisiae S288C AAT2, AAT1; Escherichia coli K-12 aspC; Arabidopsis thaliana ASP1, ASP2, ASP3, ASP4, ASP5, PAT; Bacillus subtilis subsp. subtilis str. 168 aspB, yhdR]; alanine-oxo-acid transaminase (EC 2.6.1.12); alanine transaminase (EC 2.6.1.2) [Homo sapiens GPT, GPT2; Mus musculus Gpt, Gpt2; Saccharomyces cerevisiae S288C ALT1; Escherichia coli K-12 alaA, alaC; Arabidopsis thaliana ALAAT1, ALAAT2, GGAT1, GGAT2]; 2-aminoethylphosphonate-pyruvate transaminase (EC 2.6.1.37); 2-aminoadipate transaminase (EC 2.6.1.39) [Homo sapiens AADAT; Mus musculus Aadat; Saccharomyces cerevisiae S288C ARO8]; glycine transaminase (EC 2.6.1.4) [Homo sapiens AADAT; Mus musculus Aadat; Arabidopsis thaliana GGAT1, GGAT2]; branched-chain-amino-acid transaminase (EC 2.6.1.42) [Homo sapiens BCAT1, BCAT2; Mus musculus Bcat1, Bcat2; Saccharomyces cerevisiae S288C BAT1, BAT2; Escherichia coli K-12 ilvE; Arabidopsis thaliana BCAT1, BCAT2, BCAT3, BCAT5, BCAT6; Bacillus subtilis subsp. subtilis str. 168 ilvE, ilvK]; tyrosine transaminase (EC 2.6.1.5) [Homo sapiens TAT; Mus musculus Tat; Arabidopsis thaliana ISS1, TAT]; glutamate-prephenate aminotransferase (EC 2.6.1.79) [Arabidopsis thaliana PAT]: L-alanine + 2-oxoglutarate = pyruvate + L-glutamate
   note: natural substrates
   ids: KEGG R00258; MetaCyc ALANINE-AMINOTRANSFERASE-RXN,RXN-13698; SABIO-RK 763; BRENDA BR47397
Gene names in square brackets are Swiss-Prot proteins with that EC number.